A compound

## Properties
Formula: C22H26O12
Exact mass: 482.1424
Mol weight: 482.43

## Classification
Phytochemical compounds > Terpenoids > Monoterpenoids (C10) > Iridoids
Glycosides > O-glycosides > Iridoid glycosides

The compound described above: Catalposide
KEGG compound C09775

## Cross-references
CAS: 6736-85-2
PubChem: 11963
KNApSAcK: C00003076
NIKKAJI: J9.847G
